Pck1 (MGI:MGI:97501)
GO-CAM causal activity model. Organism: Mus musculus.

Annotated activities:
- Pck1 acts causally upstream of or within gluconeogenesis [direct assay: PMID 11916968]
- Pck1 acts causally upstream of or within glycerol biosynthetic process [mutant phenotype: PMID 11792850]
- Pck1 acts causally upstream of or within response to bacterium [expression pattern: PMID 23012479]
- Pck1 acts causally upstream of or within cellular response to potassium ion starvation [direct assay: PMID 19458124]
- Pck1 acts causally upstream of or within lipid metabolic process [mutant phenotype: PMID 11792850]
- Pck1 acts causally upstream of or within positive regulation of transcription by RNA polymerase II (part of response to acidic pH) [direct assay: PMID 19458124]
- Pck1 has phosphoenolpyruvate carboxykinase activity [mutant phenotype: PMID 11792850]
Other statements:
- Pck1 (located in cytosol) [direct assay: PMID 19458124]